Type: protein
Organism: Homo sapiens

Curated causal relations that act on it:
CHEK1 (Serine/threonine-protein kinase Chk1) down-regulates [this protein] by phosphorylation at Ser743 (PHMRRSNsSGNLHMA).
  Evidence (PMID 12660173; Homo sapiens): Chk1 phosphorylates [this protein] on serine 695 (s695) these findings identify an unprecedented functional co- operation between atm and chk1 in propagation of a checkpoint response during s phase and suggest that, through transient inhibition of tlk kinases, the atm_chk1_tlk pathway may regulate processes involved in chromatin assembly.

Regulated entity: TLK1
Identifier: Q9UKI8
Protein name: Serine/threonine-protein kinase tousled-like 1